1,3,6,7-tetrahydroxyxanthone biosynthesis (from benzoyl-CoA)

Organisms with evidence: Clarkia breweri, Hypericum androsaemum
Source: PlantCyc 17.0

Reaction steps:
1. H+ + malonyl-CoA + benzoyl-CoA => 2,4,6-trihydroxybenzophenone + coenzyme A + CO2 (EC 2.3.1.220; RXN-7481)
   enzyme: benzophenone synthase [Hypericum androsaemum], gene not recorded
2. 2,4,6-trihydroxybenzophenone + dioxygen + a reduced [NADPH-hemoprotein reductase] => 2,3',4,6-tetrahydroxybenzophenone + an oxidized [NADPH-hemoprotein reductase] + H2O (EC 1.14.14; RXN-7482)
   enzyme: benzophenone-3'-hydroxylase [Hypericum androsaemum], gene not recorded; inhibited by plumbagin, carbon monoxide
3. 2,3',4,6-tetrahydroxybenzophenone + a reduced [NADPH-hemoprotein reductase] + dioxygen => 1,3,7-trihydroxyxanthone + an oxidized [NADPH-hemoprotein reductase] + H2O + H+ (EC 1.14.14; RXN-7483)
   enzyme: xanthone synthase [Hypericum androsaemum], gene not recorded; inhibited by plumbagin, carbon monoxide
4. 1,3,7-trihydroxyxanthone + a reduced [NADPH-hemoprotein reductase] + dioxygen => 1,3,6,7-tetrahydroxyxanthone + an oxidized [NADPH-hemoprotein reductase] + H2O (EC 1.14.14; RXN-7485)
   enzyme: xanthone-6-hydroxylase [Hypericum androsaemum], gene not recorded; inhibited by tetcyclacis, carbon monoxide, plumbagin

Identifier: PWY-5001
Pathway class: Xanthone Biosynthesis
Part of: superpathway of tetrahydroxyxanthone biosynthesis
Expected taxonomic range: Tracheophyta
References: PMID 11190384, 15179447, 10397461, 9459298, 12795704, 12054436, 10731018, 11216850, 11882941, 12391565, 10865463

Summary:
General Background: Xanthones are yellow pigments of phenolic origin restricted in occurrence to only a few families of higher plants and some fungi and lichens. The majority of xanthones is rarely glucosylated and has been found in basically two families of higher plants, the Clusiaceae (syn. Guttiferae) and Gentianaceae. However, xanthones also appear sporadically throughout the remainder of the plant kingdom. Xanthone-C-glucosides, such as mangiferin are the exception with a much wider distribution among plants and also arising in ferns and fungi. Xanthones can be classified based on their oxygenation, prenylation and glucosylation pattern. The majority of xanthones isolated so far are of the tetraoxygenated-type which have been intensively studied in plants of the Guttiferae and Gentianaceae but are reported from 12 other plant families as well [PMID 11190384]. The restricted biosynthesis of xanthones and their plant-specific substitution pattern has been employed as a useful marker for systematic purposes, i.e. comparing the phyletic order of genera within the Guttiferae and chemotaxonomic differentiation between plant families. Xanthones posses a number of remarkable pharmacological traits and bioactivities (summarized in [PMID 11190384]) and have been used as, e.g. cardiovascular protective agents [PMID 15179447] and antitumor promotors [PMID 10397461]. Tetrahydroxylated xanthones can be induced by phytopathogens [PMID 12391565] and accumulate in calli and cell suspension upon treatment with plant hormones and supplements, such as naphtaleneacetic acid (NAA) in combination with kinetin. About the pathway: The biosynthesis of plant xanthones originates mainly from a mixed shikimate-acetate pathway, however xanthones entirely derived from acetate have also been reported in lower plants [PMID 11190384]. The main steps in the xanthone biosynthesis involve the condensation of shikimate and acetate moieties which constitute a benzophenone intermediate followed by a regioselective, oxidative mediated intra-molecular coupling to form the xanthone ring. The shikimate derivatives used as entry compounds for the tetrahydroxyxanthone biosynthesis differ in relation to the investigated plants (Hypericum androsaemum vs Centaurium erythraea) [PMID 11216850] [PMID 11882941]. These plants belong to different families that seem to have developed biosynthetic variants of the tetrahydroxyxanthone synthesis which involves enzymes of diverse regioselectivity and substrate preference and leads to varying intermediates [PMID 9459298]. The biosynthesis of tetrahydroxyxanthone via benzoate (this pathway) in Hypericum androsaemum is achieved by the stepwise condensation of 3 malonyl-CoA and benzoyl-CoA to form an intermediate tetrahydroxybenzophenone. This pathway is different from the Centaurium erythraea variant (tetrahydroxyxanthone biosynthesis (from 3-hydroxybenzoate)) with regard to the regiospecificity and substrate usage of the involved enzymes. The benzophenone synthase prefers benzoyl-CoA [PMID 12795704], which in turn is provided by the catalytic action of a 3-hydroxybenzoate:coenzyme A ligase using benzoic acid [PMID 12054436] [PMID 9459298]. The new intermediate, 2,4,6-trihydroxybenzophenone is further hydroxylated and converted to the 2,3',4,6-tetrahydroxyphenone intermediate, common to both pathways. The crucial step in the biosynthetic sequence is the cyclization of the benzophenone to form a xanthone, catalyzed by xanthon synthases. While in Centaurium erythraea the xanthone synthase converts this tetrahydroxybenzophenone intermediate regioselective to 1,3,5-trihydroxyxanthone the xanthone synthase of Hypericum androsaemum converts it to the 1,3,7-trihydroxyxanthone. Therefore all xanthones and their derivatives in Hypericum androsaemum are 7-oxygenated in contrast to the constituents in the Centaurium erythraea pathway which all carry a 5-hydroxy group. The last step in the biosynthesis of the tetrahydroxyxanthones is the introduction of a hydroxyl group to the C-ring of the xanthone skeleton. This reaction is carried out by the plant-specific cytochrome P450-dependend monooxygenase xanthone-6-hydroxylase to form the 1,3,6,7-tetrahydroxyxanthone [PMID 10731018]. Further products found in Hypericum androsaemum are all derivatives of either 1,3,6,7- or 1,3,5,6-tetrahydroxyxanthones [PMID 10865463] implicating that no more hydroxylations occur in this species.
